RHEA:10128: neoxanthin synthase

Enzyme classification: EC 5.3.99.9, neoxanthin synthase
Equation: all-trans-violaxanthin = all-trans-neoxanthin
Left side:
- all-trans-violaxanthin: CHEBI:35288; formula C40H56O4, charge 0; SMILES CC(/C=C/C=C(C)/C=C/[C@@]12O[C@]1(C)C[C@@H](O)CC2(C)C)=C\C=C\C=C(C)\C=C\C=C(C)\C=C\[C@@]12O[C@]1(C)C[C@@H](O)CC2(C)C
Right side:
- all-trans-neoxanthin: CHEBI:32446; formula C40H56O4, charge 0; SMILES C/C(C=C=C1C(C)(C)C[C@H](O)C[C@@]1(C)O)=C\C=C\C(C)=C\C=C\C=C(C)\C=C\C=C(C)\C=C\[C@@]12O[C@]1(C)C[C@@H](O)CC2(C)C
Reaction SMILES (left to right): CC(/C=C/C=C(C)/C=C/[C@@]12O[C@]1(C)C[C@@H](O)CC2(C)C)=C\C=C\C=C(C)\C=C\C=C(C)\C=C\[C@@]12O[C@]1(C)C[C@@H](O)CC2(C)C>>[H]C(=C=C1C(C)(C)C[C@H](O)C[C@@]1(C)O)/C(C)=C/C=C/C(C)=C/C=C/C=C(C)/C=C/C=C(C)/C=C/[C@@]12O[C@]1(C)C[C@@H](O)CC2(C)C
Status: approved, chemically balanced.
Gene Ontology function: GO:0034020 neoxanthin synthase activity
Cross-references: MetaCyc RXN1F-155; KEGG R06948

Enzymes curated in Swiss-Prot (2 proteins, 2 organisms):
- Solanum lycopersicum (Tomato) (Lycopersicon esculentum): NSY, Neoxanthin synthase, chloroplastic (K4C9E2; experimental; PMID:11029576)
- Solanum tuberosum (Potato): NXS, Neoxanthin synthase, chloroplastic (Q9M424; experimental; PMID:11094161)

Literature: PMID:11029576, PMID:11094161
